Mechanism of autophagy
Role of Autophagy in the Microenvironment of Oral Squamous Cell Carcinoma. Daniel Peña-Oyarzún, et al. Front Oncol. 2020;10:602661. PMC7756113, F3

The mechanism of autophagy. Autophagy is a degradation process that involves the formation of double membrane vesicles called autophagosomes. Canonical signaling pathways, such as activation of the nutrient deprivation sensor AMP-activated protein kinase (AMPK) or inhibition of the nutrient-full sensor mechanistic target of rapamycin (mTOR) activate autophagy-related protein 1 (ATG1) kinase by phosphorylation. This in turns phosphorylates the Beclin 1 (BECN1) protein, allowing formation of a PtdIns3K complex that phosphorylates the phosphatidylinositol of intracellular membranes. Formation of the autophagosomes implicates the elongation of the membranes and their decoration with LC3 molecules, a process that is assisted by the ATG5 protein. The material targeted for degradation (i.e. proteins and organelles) arrives to the elongating membrane of the autophagosome through “receptors”, like SQSTM1/p62, which binds polyubiquitinated proteins. Once the autophagosome is formed, it fuses with a lysosome that contains hydrolytic enzymes, leading to the degradation of the material enclosed within the autophagosome. The NFκB pathway is involved in transcriptional up-regulation of autophagy proteins such as BECN1, LC3 and ATG5, thereby promoting autophagy.

Possible Homo sapiens genes, matched automatically to the figure's text: MTOR, BECN1, ATG5, SQSTM1
